NnrR - Rhizobiales
Rhizobiales, RegPrecise 3

Biological process: Denitrification
Effector: Nitric oxide
Regulator family: CRP
Regulator type: Transcription factor
Regulation mode: activator
Genomes: Rhizobium sp. NGR234 (22 genes); Brucella melitensis 16M (18 genes); Agrobacterium tumefaciens str. C58 (Cereon) (18 genes); Bradyrhizobium japonicum USDA 110 (23 genes); Rhodopseudomonas palustris CGA009 (25 genes); Mesorhizobium sp. BNC1 (22 genes); Sinorhizobium meliloti 1021 (32 genes); Bradyrhizobium sp. BTAi1 (21 genes); Rhizobium etli CFN 42 (14 genes)
Most common sites: CTTTGACAATTGGCAAAG, CTTTGCCAATTGTCAAAG, CTTTGCGGTCGGTCAAAG, CTTTGACCAATATCAAGG, GTTTGCTCGGCGTCAAAG, ATTTGTTCCACCTCAAAG

Regulated gene orthologs, most conserved first:
- nirK (Copper-containing nitrite reductase (EC 1.7.2.1)): 9 of 9 genomes (NGR_c09950, BMEII0988, Atu4382, blr7089, RPA4145, Meso_4273, SMa1250, BBta_6826, RHE_PF00525)
- nnrS (NnrS protein involved in response to NO): 9 of 9 genomes (NGR_c09940, BMEII0964, Atu4383, bll7083, RPA1486, Meso_4275, SMa1252, BBta_6821, RHE_PF00524)
- nirV (Nitrite reductase accessory protein NirV): 8 of 9 genomes (NGR_c09960, Atu4381, blr7090, RPA4146, Meso_4272, SMa1247, BBta_6827, RHE_PF00526)
- nnrR (Nitric oxide-responding transcriptional regulator NnrR, Crp family): 8 of 9 genomes (NGR_c09970, Atu4380, blr7084, RPA4143, Meso_4277, SMa1245, BBta_6822, RHE_PF00527)
- norE (Nitric oxide reductase activation protein NorE): 8 of 9 genomes (NGR_c09840, BMEII1001, Atu4391, blr3212, RPA1453, SMa1279, BBta_2086, RHE_PF00514)
- norC (Nitric-oxide reductase subunit C (EC 1.7.99.7)): 8 of 9 genomes (NGR_c09850, BMEII0999, Atu4389, blr3214, RPA1455, SMa1276, BBta_2088, RHE_PF00515)
- norB (Nitric-oxide reductase subunit B (EC 1.7.99.7)): 8 of 9 genomes (NGR_c09860, BMEII0998, Atu4388, blr3215, RPA1456, SMa1273, BBta_2089, RHE_PF00516)
- norQ (Nitric oxide reductase activation protein NorQ): 8 of 9 genomes (NGR_c09870, BMEII0997, Atu4387, blr3216, RPA1457, SMa1272, BBta_2090, RHE_PF00517)
- norD (Nitric oxide reductase activation protein NorD): 8 of 9 genomes (NGR_c09880, BMEII0996, Atu4386, blr3217, RPA1458, SMa1269, BBta_2091, RHE_PF00518)
- nnrX (Putative lipid carrier protein): 6 of 9 genomes (NGR_c09800, Atu4396, bll7628, RPA0932, Meso_4295, SMa1289)
- PF01136 (Putative protease): 6 of 9 genomes (NGR_c09790, Atu4397, bll7627, RPA0933, Meso_4296, SMa1291)
- ubiD (3-polyprenyl-4-hydroxybenzoate carboxy-lyase (EC 4.1.1.-)): 6 of 9 genomes (NGR_c09810, Atu4394, blr7629, RPA0931, Meso_4293, SMa1288)
- norF (Nitric oxide reductase activation protein NorF): 5 of 9 genomes (BMEII1000, Atu8197, bsr3213, RPA1454, BBta_2087)
- nosR (Nitrous oxide reductase maturation protein): 5 of 9 genomes (BMEII0975, blr0314, RPA2060, SMa1179, BBta_6007)
- ubiX (3-polyprenyl-4-hydroxybenzoate carboxy-lyase UbiX (EC 4.1.1.-)): 5 of 9 genomes (Atu4393, blr7630, RPA0930, Meso_4292, SMa1285)
- PF10006 (putative universal stress protein): 4 of 9 genomes (NGR_c09920, Meso_4282, SMa1256, RHE_PF00522)
- PF01883 (PaaD-like protein (DUF59) involved in Fe-S cluster assembly): 4 of 9 genomes (NGR_c09930, Meso_4281, SMa1255, RHE_PF00523)
- nnrU (NnrU family protein, required for expression of nitric oxide and nitrite reductases (Nir and Nor)): 4 of 9 genomes (NGR_c09820, Atu4392, RPA1485, RHE_PF00528)
- hemN (Coproporphyrinogen III oxidase, oxygen-independent (EC 1.3.99.22)): 4 of 9 genomes (NGR_c09890, bll7086, SMa1266, BBta_6824)
- PF00034 (hypothetical protein): 3 of 9 genomes (NGR_c09900, SMa1261, RHE_PF00520)
- azu1 (Pseudoazurin precursor): 3 of 9 genomes (NGR_c09980, Meso_2245, SMa1243)
- PF08984 (nitric oxide reductase subunit C, cytochrome c): 3 of 9 genomes (bsl7085, Meso_2247, BBta_6823)
- PF02915 (Rubrerythrin): 3 of 9 genomes (RPA2059, SMa1178, BBta_6006)
- nosZ (Nitrous-oxide reductase (EC 1.7.99.6)): 3 of 9 genomes (RPA2061, SMa1182, BBta_6008)
- nosD (Nitrous oxide reductase maturation protein NosD): 3 of 9 genomes (RPA2062, SMa1183, BBta_6009)
- nosF (Nitrous oxide reductase maturation protein NosF (ATPase)): 3 of 9 genomes (RPA2063, SMa1184, BBta_6010)
- nosY (Nitrous oxide reductase maturation transmembrane protein NosY): 3 of 9 genomes (RPA2064, SMa1185, BBta_6011)
- nosL (Nitrous oxide reductase maturation protein, outer-membrane lipoprotein NosL): 3 of 9 genomes (RPA2065, SMa1186, BBta_6012)
- nosX (Nitrous oxide reductase maturation periplasmic protein NosX): 3 of 9 genomes (RPA2066, SMa1188, BBta_6013)
- PF01152 (Truncated hemoglobin): 2 of 9 genomes (bll6222, Meso_4280)
- nnrS2 (NnrS protein involved in response to NO): 2 of 9 genomes (Meso_4289, SMa1194)
- nosZ1 (Nitrous-oxide reductase (EC 1.7.99.6)): 1 of 9 genomes (BMEII0974)
- nosZ2 (Nitrous-oxide reductase (EC 1.7.99.6)): 1 of 9 genomes (BMEII0973)
- PF04314 (Copper metallochaperone, bacterial analog of Cox17 protein): 1 of 9 genomes (blr7088)
- hemN1 (Coproporphyrinogen III oxidase, oxygen-independent (EC 1.3.99.22)): 1 of 9 genomes (bll2007)
- hmp (Flavohemoprotein (Hemoglobin-like protein) (Flavohemoglobin) (Nitric oxide dioxygenase) (EC 1.14.12.17)): 1 of 9 genomes (SMa1191)
- dnrN (Nitric oxide-dependent regulator DnrN or NorA): 1 of 9 genomes (SMa1195)
